MNXR198605: ADOMET-DMK-METHYLTRANSFER-RXN.c

Reaction: S-adenosyl-L-homocysteine + menaquinol-8 + H(+) = S-adenosyl-L-methionine + 2-demethylmenaquinol-8
Mass and charge balanced.
EC numbers: 2.1.1.163 (demethylmenaquinone methyltransferase)

The same reaction in each source database:
- MetaCyc ADOMET-DMK-METHYLTRANSFER-RXN: S-adenosyl-L-methionine + demethylmenaquinol-8 => menaquinol-8 + H+ + S-adenosyl-L-homocysteine
- Rhea 30063: 2-demethylmenaquinol-8 + S-adenosyl-L-methionine = menaquinol-8 + S-adenosyl-L-homocysteine + H(+)
- ModelSEED rxn08130 (ADOMET-DMK-METHYLTRANSFER-RXN.c; S-adenosylmethione:2-demthylmenaquinole methyltransferase (menaquinone 8); S-adenosylmethione:2-demthylmenaquinone methyltransferase (menaquinone 8)): S-Adenosyl-L-methionine + 2-Demethylmenaquinol 8 = S-Adenosyl-homocysteine + H+ + Menaquinol 8
- VMH AMMQLT8: S-Adenosyl-L-methionine + 2-Demethylmenaquinol 8 => h + S-Adenosyl-L-homocysteine + Menaquinol 8
